# translation elongation factor P (efp, PA2851)

Organism: Pseudomonas aeruginosa PAO1
Location: Cytoplasmic
General function: cellular protein metabolic process, translational elongation, peptide biosynthetic process
Specific function: translation elongation factor activity

## Gene Ontology
Component: cytoplasm
Function: translation elongation factor activity
Process: cellular protein metabolic process; translational elongation; peptide biosynthetic process